MNXR120663: very-long-chain (3R)-3-hydroxyacyl-CoA dehydratase

Reaction: (2E,9Z,12Z,15Z,18Z)-tetracosapentaenoyl-CoA (MNXM145987) + H2O (WATER) = (3R)-hydroxy-(9Z,12Z,15Z,18Z)-tetracosatetraenoyl-CoA (MNXM146011)
Mass and charge balanced.
EC numbers: 4.2.1.134 (very-long-chain (3R)-3-hydroxyacyl-CoA dehydratase)

The same reaction in each source database:
- MetaCyc RXN-17110: (3R,9Z,12Z,15Z,18Z)-3-hydroxytetracosatetraenoyl-CoA => (2E,9Z,12Z,15Z,18Z)-tetracosapentaenoyl-CoA + H2O
- Rhea 39343: (3R)-hydroxy-(9Z,12Z,15Z,18Z)-tetracosatetraenoyl-CoA = (2E,9Z,12Z,15Z,18Z)-tetracosapentaenoyl-CoA + H2O
- ModelSEED rxn45044: (3R,9Z,12Z,15Z,18Z)-3-hydroxytetracosa-9,12,15,18-tetraenoyl-CoA = H2O + (2E,9Z,12Z,15Z,18Z)-tetracosa-2,9,12,15,18-pentaenoyl-CoA
